Subunit: DYNLT1
Organism: Homo sapiens

Complexes listed under this subunit:
DYNLT1, DYNLT2B [PDB; PDB:8rgi]
HT_DM_Cluster210: DYNLT1, AKAP12, DYNLT4 [Compleat; PMID 22036573]